Pathway figure: Dual role of Notch signaling in esophageal cancer
Paper: The dual role of the Notch signaling pathway in digestive system cancers. Dairong Xiang, et al. Eur J Med Res. 2026;31(NA). PMC12918237, F2
Automatic matches of the figure's words to Homo sapiens gene names (unchecked): NOTCH1, STAT3, USP5, RBPJ, JAG1, NOTCH3, ZEB1, JAG2, ITGB1, ITGA6, KRT4, KRT13

Caption: The dual role of Notch signaling in esophageal cancer. A Notch signaling promotes esophageal cancer progression via two key mechanisms. The Notch1–USP5–STAT3 axis drives angiogenesis and proliferation by stabilizing STAT3, which increases the secretion of pro-angiogenic factors. Meanwhile, the TGFβ–ZEB1 pathway suppresses Notch3, inducing epithelial–mesenchymal transition (EMT) and generating tumor-initiating cells. B. Mechanism of Jag1/2-mediated Notch signaling in maintaining esophageal epithelial homeostasis and suppressing tumorigenesis. Under normal conditions, Jag1/2 activates Notch signaling to maintain tissue homeostasis by balancing cell proliferation and differentiation. In contrast, Jag1/2 deficiency impairs Notch signaling, leading to uncontrolled proliferation, defective differentiation, disruption of tissue architecture, and ultimately driving tumorigenesis. (Created by biorender.com)
